Fatty acid biosynthesis in Burkholderia pseudomallei (strain K96243)

Class: Lipid metabolism

Member: Acyl carrier protein, gene acpP (BPSL2439), UniProt Q63S86
  Location: Cytoplasm
  Function: Carrier of the growing fatty acid chain in fatty acid biosynthesis.
  Evidence for the pathway: by sequence model
Member: Beta-ketoacyl-[acyl-carrier-protein] synthase III, gene fabH (BPSL2442), UniProt Q63S83, EC 2.3.1.180
  malonyl-[ACP] + acetyl-CoA + H(+) = 3-oxobutanoyl-[ACP] + CO2 + CoA [RHEA:12080]
  Location: Cytoplasm
  Function: Catalyzes the condensation reaction of fatty acid synthesis by the addition to an acyl acceptor of two carbons from malonyl-ACP. Catalyzes the first condensation reaction which initiates fatty acid synthesis and may therefore play a role in governing the total rate of fatty acid production. Possesses both acetoacetyl-ACP synthase and acetyl transacylase activities. Its substrate specificity determines the biosynthesis of branched-chain and/or straight-chain of fatty acids.
  Evidence for the pathway: by sequence model
Member: Enoyl-[acyl-carrier-protein] reductase [NADH], gene fabV (BPSL2019), UniProt Q63TE9, EC 1.3.1.9
  a 2,3-saturated acyl-[ACP] + NAD(+) = a (2E)-enoyl-[ACP] + NADH + H(+) [RHEA:10240]
  Function: Involved in the final reduction of the elongation cycle of fatty acid synthesis (FAS II). Catalyzes the reduction of a carbon-carbon double bond in an enoyl moiety that is covalently linked to an acyl carrier protein (ACP).
  Evidence for the pathway: by sequence model
